A KEGG ortholog group

Functional classification
KEGG Orthology (KO) > Brite Hierarchies > Protein families: signaling and cellular processes > Transporters
Transporters > Major facilitator superfamily (MFS) > Drug transporters > Fosmidomycin resistance (this ortholog) family

This ortholog is MFS transporter, FSR family, fosmidomycin resistance protein.
KEGG ortholog K08223
Symbol: fsr

Genes in model organisms
Escherichia coli K-12 MG1655: fsr
Bacillus subtilis subsp. subtilis 168: yfnC

Cross-references
COG: COG0477
TC: 2.A.1.35

References
Fujisaki S et al. Cloning of a gene from Escherichia coli that confers resistance to fosmidomycin as a consequence of amplification. Gene 175:83-7 (1996) PMID:8917080
